Ketoprofen: biotransformation pathway (enviPath, EAWAG-BBD)

Ketoprofen (2-(3-Benzoylphenyl)propanoic acid) is a non-steroidal anti-inflammatory drug found in waste water treatment plants. It is used as a non-prescription drug and a topical application of ketoprofen has the side effect of photoallergic contact dermatitis ([http://www.ncbi.nlm.nih.gov/pubmed/18279154|Devleeschouwer et al., 2008]). Ketoprofen degradation by a microbial consortium shown below proceeds along the pathway known for biphenyl and other compounds. The metabolites between ketoprofen and 2-{3-[Carboxylato(hydroxy)methyl]phenyl}propanoate are proposed. The latter compound and 2-[3-(Carboxylatocarbonyl)phenyl]propanoate were observed in high concentrations ([http://www.ncbi.nlm.nih.gov/pubmed/15979124|Quintana et al., 2005]). White-rot fungus Trametes versicolor degrades ketoprofen. The initial degradation is reduction of the ketone group, to form 2-[(3-Hydroxy(phenyl)methyl)phenyl]-propanoic acid, the first metabolite below. The metabolites 2-(3-Benzoyl-4-hydroxyphenyl)-propanoic acid and 2-[3-(4-Hydroxybenzoyl)phenyl]-propanoic acid, hydroxylated derivatives, were observed in minor quantities ([http://www.ncbi.nlm.nih.gov/pubmed/19913277|Marco-Urrea et al., 2010]).